Organism: Mus musculus

Receptors in cell-cell communication lists:
1. Htr6 (5-hydroxytryptamine receptor 6): listed by LIANA mouse consensus

Ligand: Snx14
Protein name: Sorting nexin-14